Possible Homo sapiens genes, matched automatically to the figure's text: PROK1, DKK4, EAF1, AMOTL1, ELL, INTU, WDPCP, WNT4, DESI2, SOX4, CTNNA1, CDH18, SOX6, SIL1
Possible Mus musculus genes, matched automatically to the figure's text: Prok1, Dkk4, Eaf1, Amotl1, Ell, Intu, Wdpcp, Wnt4, pcp, Desi2, Sox4, Ctnna1, Cdh18, Sox6, Sil1

Caption: The relevance of the 11 candidate genes (in red: deleted; in blue: duplicated) to WNT signalling pathway is displayed. Sample ID and phenotypes of the patients with gene disruptions are also listed. N: Northern Chinese; S: Southern Chinese.
Paper: Gene Network Analysis of Candidate Loci for Human Anorectal Malformations. Emily H. M. Wong, et al. PLoS One. 2013;8(8):e69142. PMC3731316, F1
Pathway figure: Gene Network Analysis of Candidate Loci for Human Anorectal Malformations
